Pathway figure: Postulated alkylresorcinol pathway in members of the phylum Planctomycetota and Hierridin biosynthesis pathway in Cyanobium sp
Paper: A type III polyketide synthase cluster in the phylum Planctomycetota is involved in alkylresorcinol biosynthesis. Lars Milke, et al. Appl Microbiol Biotechnol. 2024 Feb 26;108(1). PMC10896814, F4

Caption: Postulated alkylresorcinol pathway in members of the phylum Planctomycetota and Hierridin biosynthesis pathway in Cyanobium sp. LEGE 06113. The reaction steps leading to alkylresorcinols including relevant co-substrates and products are depicted for the postulated alkylresorcinol pathway in members of the phylum Planctomycetota. The Hierridin biosynthetic pathway identified in Cyanobium sp. LEGE 06113 is shown for comparison. n = 14 or 16 for the planctomycetal pathway and n = 14 for the picocyanobacterial pathway. SAM, S-adenosyl methionine; SAH, S-adenosyl homocysteine
